# Guanylate cyclase 2D (gene GUCY2D, UniProt P51839, HMDBP14621); also called Guanylate cyclase, olfactory, ONE-GC, Olfactory guanylyl cyclase GC-D, GC-D

Organism: Rattus norvegicus
EC: 4.6.1.2
Specific function: Functions as an olfactory receptor activated by a urine odorant, uroguanylin (PubMed:18178149). Activated as well by the volatile semiochemicals carbon disulfide (CS2) and carbon dioxide (CO2) (By similarity). Has guanylate cyclase activity upon binding of the ligand (PubMed:18178149). Activation of GUCY2D neurons leads to the cGMP-dependent activation of the CNGA3 channels, membrane depolarization and an increase in action potential frequency. Signaling pathways activated by GUCY2D may trigger social behaviors such as acquisition of food preference (By similarity).
Domains: Guanylate_cyc (PF00211), ANF_receptor (PF01094), Pkinase_Tyr (PF07714)

## Associated metabolites
Uroguanylin

## Pathways
Olfactory transduction (map04740); Phototransduction (map04744); Purine metabolism (map00230)

## Gene Ontology
Biological process: receptor guanylyl cyclase signaling pathway; positive regulation of cGMP-mediated signaling; olfactory learning; olfactory behavior; detection of chemical stimulus involved in sensory perception of smell; detection of carbon dioxide; cGMP biosynthetic process; signal transduction; sensory perception of smell; intracellular signal transduction
Cellular component: plasma membrane; non-motile cilium; ciliary membrane; integral to membrane
Molecular function: odorant binding; ATP binding; peptide receptor activity; olfactory receptor activity; protein kinase activity; natriuretic peptide receptor activity; guanylate cyclase activity; GTP binding

## References
PMID 15057822, PMID 7724600, PMID 11580282, PMID 18178149